Biodegradable Mn-LDH-Ce6 potentiates cGas-STING pathway activation through sonodynamic-propelled pyroptosis for synergistic tumor immunotherapy☆
PMC12594942

Possible Homo sapiens genes, matched automatically to the figure's text: CD4, NLRP3, TBK1, GSDMD, IRF3, HMGB1
